Lipoprotein biosynthesis (signal peptide cleavage) in Leptospira borgpetersenii serovar Hardjo-bovis (strain L550)

Class: Protein modification

Member: Lipoprotein signal peptidase, gene lspA (LBL_0845), UniProt Q053U5, EC 3.4.23.36
  Release of signal peptides from bacterial membrane prolipoproteins. Hydrolyzes -Xaa-Yaa-Zaa-|-(S,diacylglyceryl)Cys-, in which Xaa is hydrophobic (preferably Leu), and Yaa (Ala or Ser) and Zaa (Gly or Ala) have small, neutral side chains.
  Location: Cell inner membrane; Multi-pass membrane protein
  Function: This protein specifically catalyzes the removal of signal peptides from prolipoproteins.
  Evidence for the pathway: by sequence model
